Participants:
- 1-octadecanoyl-2-(9Z,12Z)-octadecadienoyl-sn-glycero-3-phosphocholine [1-octadecanoyl-2-[(9Z,12Z)-octadecadienoyl]-sn-glycero-3-phosphocholine]: CHEBI:84822; formula C44H84NO8P, charge 0; SMILES CCCCC/C=C\C/C=C\CCCCCCCC(=O)O[C@H](COC(=O)CCCCCCCCCCCCCCCCC)COP(=O)([O-])OCC[N+](C)(C)C
- H2O [water]: CHEBI:15377; formula H2O, charge 0; SMILES O
- 2-(9Z,12Z-octadecadienoyl)-sn-glycero-3-phosphocholine [2-linoleoyl-sn-glycero-3-phosphocholine]: CHEBI:76084; formula C26H50NO7P, charge 0; SMILES CCCCC/C=C\C/C=C\CCCCCCCC(=O)O[C@H](CO)COP(=O)([O-])OCC[N+](C)(C)C
- octadecanoate: CHEBI:25629; formula C18H35O2, charge -1; SMILES CCCCCCCCCCCCCCCCCC(=O)[O-]
- H(+) [hydron]: CHEBI:15378; formula H, charge 1; SMILES [H+]
Reaction SMILES (left to right): [H][C@@](COC(=O)CCCCCCCCCCCCCCCCC)(COP(=O)([O-])OCC[N+](C)(C)C)OC(=O)CCCCCCC/C=C\C/C=C\CCCCC.[H]O[H]>>CCCCC/C=C\C/C=C\CCCCCCCC(=O)O[C@H](CO)COP(=O)([O-])OCC[N+](C)(C)C.CCCCCCCCCCCCCCCCCC(=O)[O-].[H+]
Status: approved, chemically balanced.

Enzymes curated in Swiss-Prot (1 proteins, 1 organisms):
- Arabidopsis thaliana (Mouse-ear cress): PLIP2, Phospholipase A1 PLIP2, chloroplastic (F4HXL0; physiological direction left-to-right; experimental; PMID:29666162)

Literature: PMID:29666162

These participants make up RHEA:56636: 1-octadecanoyl-2-(9Z,12Z)-octadecadienoyl-sn-glycero-3-phosphocholine + H2O = 2-(9Z,12Z-octadecadienoyl)-sn-glycero-3-phosphocholine + octadecanoate + H(+)
